Pathway figure: Comparison of photosynthetic pathways
Paper: The function of the aerenchyma in arborescent lycopsids: evidence of an unfamiliar metabolic strategy. W. A. Green. Proc Biol Sci. 2010 Aug 7;277(1692):2257-2267. PMC2894907, F1

Caption: Comparison of photosynthetic pathways. Transverse sections showing the different anatomies characteristic of the pathways and schematic descriptions of the route taken by carbon during photosynthesis. The path taken by a carbon molecule during fixation is given at the top: C6H12O6 (glucose) is used as a proxy for more complex carbohydrates; RuBP, ribulose-1,5-bisphosphate; PEP, phosphoenolpyruvate; conc., concentrated. Sections are modified from illustrations in ; , and an unaccessioned anatomical slide from the botany collections of the National Museum of Natural History. Light grey shading shows gas spaces and the icons show the different locations of carbon storage, fixation, and transport via the C3 and C4 cycles in each metabolic pathway.
